Text mining of the figure suggests these Homo sapiens genes: FBN1

Paper: Glycolipid Trafficking in Drosophila Undergoes Pathway Switching in Response to Aberrant Cholesterol Levels. Ralf Hortsch, et al. Mol Biol Cell. 2010 Mar 1;21(5):778-790. PMC2828964, F8
Pathway figure: Glycolipid Trafficking in Drosophila Undergoes Pathway Switching in Response to Aberrant Cholesterol Levels
